MNXR171419: reaction in the MetaNetX namespace

Reaction: a tRNA precursor (MNXM1090134) + 2 CTP (MNXM1103718) = a tRNA with a 3' CC end (MNXM1091092) + 2 diphosphate (MNXM11)
Not balanced or not checked.
Compounds:
- a tRNA precursor (MNXM1090134; rheaG:10465)
- CTP (MNXM1103718; chebi:37563), C9H12N3O14P3, charge -4, SMILES NC1=NC(=O)N([C@@H]2O[C@H](COP(=O)([O-])OP(=O)([O-])OP(=O)([O-])[O-])[C@@H](O)[C@H]2O)C=C1
- a tRNA with a 3' CC end (MNXM1091092; rheaG:15488)
- diphosphate (MNXM11; chebi:33019), HO7P2, charge -3, SMILES [H]OP(=O)([O-])OP(=O)([O-])[O-]

The same reaction in each source database:
- Rhea 60008: a tRNA precursor + 2 CTP = a tRNA with a 3' CC end + 2 diphosphate
